MNXR181775: aldehyde dehydrogenase [NAD(P)+]

Reaction: (8E,10E,12Z)-octadecatrienoic acid (MNXM16502) + NADPH (MNXM738702) = NADP(+) (MNXM5) + cis-9-octadecenal (MNXM737572) + H2O (WATER)
Not balanced or not checked.
Compounds:
- (8E,10E,12Z)-octadecatrienoic acid (MNXM16502; chebi:86148), C18H30O2, charge 0, SMILES CCCCC/C=C\C=C\C=C\CCCCCCC(=O)O
- NADPH (MNXM738702; chebi:57783), C21H26N7O17P3, charge -4, SMILES NC(=O)C1=CN([C@@H]2O[C@H](COP(=O)([O-])OP(=O)([O-])OC[C@H]3O[C@@H](N4C=NC5=C4N=CN=C5N)[C@H](OP(=O)([O-])[O-])[C@@H]3O)[C@@H](O)[C@H]2O)C=CC1
- NADP(+) (MNXM5; chebi:58349), C21H25N7O17P3, charge -3, SMILES NC(=O)C1=CC=C[N+]([C@@H]2O[C@H](COP(=O)([O-])OP(=O)([O-])OC[C@H]3O[C@@H](N4C=NC5=C4N=CN=C5N)[C@H](OP(=O)([O-])[O-])[C@@H]3O)[C@@H](O)[C@H]2O)=C1
- cis-9-octadecenal (MNXM737572; metacycM:CPD-12667), C18H34O, charge 0, SMILES CCCCCCCC/C=C\CCCCCCCC=O
- H2O (WATER; mnx:WATER), H2O, charge 0, SMILES [H]O[H]
EC numbers: 1.2.1.5 (aldehyde dehydrogenase [NAD(P)(+)])

The same reaction in each source database:
- ModelSEED rxn36458 (aldehyde dehydrogenase [NAD(P)+]; ALDEHYDE-DEHYDROGENASE-NADORNOP+-RXN.c.metaexp.CPD-12667_CPD-8228_NADP_NADPH; ALDH; aldehyde:NAD(P)+ oxidoreductase): H2O + NADP + 9-octadecenal = NADPH + 6 H+ + calendate
